MNXR201396: reaction in the MetaNetX namespace

Reaction: reduced [NADPH--hemoprotein reductase] (MNXM1090405) + 6-deoxo-28-nortyphasterol (MNXM1376326) + O2 (MNXM735438) = oxidized [NADPH--hemoprotein reductase] (MNXM1090406) + 6alpha-hydroxy-28-nortyphasterol (MNXM1376327) + H2O (WATER)
Not balanced or not checked.

The same reaction in each source database:
- Rhea 70139: 6-deoxo-28-nortyphasterol + reduced [NADPH--hemoprotein reductase] + O2 = 6alpha-hydroxy-28-nortyphasterol + oxidized [NADPH--hemoprotein reductase] + H2O + H(+)
